Pathway figure: Azelastine hydrochloride, a dual-acting anti-inflammatory ophthalmic solution, for treatment of allergic conjunctivitis.
Paper: Azelastine hydrochloride, a dual-acting anti-inflammatory ophthalmic solution, for treatment of allergic conjunctivitis. Patricia B Williams, et al. Clin Ophthalmol. 2010;4:993-1001. PMC2938280, Figure 2
Candidate Homo sapiens genes, from OCR of the figure and alias matching: NGF, VEGFD, FEZF2, IL10, TNF, PGF, VEGFA, KRIT1, VEGFC, VEGFB

Caption: Multiple pathways are responsible for the antiallergic effects of azelastine.The figure summarizes the pathways of action of multiple action antiallergic drugs, which include membrane activation and cell degranulation (early phase reaction) and de-novo synthesis (late-phase reaction). Drugs acting at the membrane level also interfere with the subsequent steps of intracellular Ca2+ influx and PTK signal transduction pathway. Copyright © 2009, Lippincott Williams & Wilkins. All rights reserved. Adapted with permission from Lambiase A, Micera A, Bonini S. Multiple action agents and the eye: do they really stabilize mast cells? Curr Opin Allergy Clin Immunol. 2009;9(5):454–465.Abbreviations: lgE, immunoglobulin E; MC, mast cell; NGF, nerve growth factor; PTK, protein-tirosyne kinase; VEGF, vascular endothelial growth factor.
